Curated chemical-gene interactions, Comparative Toxicogenomics Database
Organism: Mus musculus

Effects on cell and tissue processes:
- the compound inhibits the reaction [Oxygen deficiency results in increased negative regulation of ATP biosynthetic process], in Myocytes, Cardiac, Cell Line, Mitochondria (PMID 28942281)

Compound: compound 968 (MeSH C000598981)
